Relations of Homo sapiens FRG2EP in Comparative Toxicogenomics Database, through Pathway Commons

FRG2EP is affected by methylmercury chloride [PMID 28001369].